Organism: Homo sapiens
Source: Almen2009, classes

Members (8):
- CD101, CD226, GPA33, ICAM3, IGSF11, IGSF5, IGSF6, IGSF8

Category: IG;OtherOther